Organism: Homo sapiens

Regulation collected from pathway and interaction resources:
- FOXP3 (Forkhead box protein P3) regulates transcription of [this gene product] [HTRIdb; PMID 20554955]

Intercellular roles and location: ecm, intracellular

Target: ZSWIM5
Identifier: Q9P217
Protein name: Zinc finger SWIM domain-containing protein 5